Kinetic measurements of one enzymatic reaction
Aspergillus awamori: xylan 1,4-beta-xylosidase (EC 3.2.1.37).
  forward direction; rate law Michaelis-Menten; kcat/Km(4-Bromophenyl-beta-D-xylopyranoside) 8.58e+04 ± 1e+04 M^-1 s^-1, Km(4-Bromophenyl-beta-D-xylopyranoside) 0.00021 ± 2e-05 M, kcat 18 ± 1.5 s^-1, pKa 9.34
Geobacillus stearothermophilus: xylan 1,4-beta-xylosidase (EC 3.2.1.37), xynB (Q9ZFM2). Source: Biochemical characterization and identification of the catalytic residues of a family 43 beta-D-xylosidase from Geobacillus stearothermophilus T-6 (PMID 15628881).
  forward direction
  values for wildtype, pH 7.0, 40.0 °C: kcat/Km(4-Bromophenyl-beta-D-xylopyranoside) 480 M^-1 s^-1

Reaction: H2O + 4-Bromophenyl-beta-D-xylopyranoside <-> beta-D-Xylose + 4-Bromophenol (SABIO-RK)